A KEGG ortholog group

[Pathways]
- MAPK signaling pathway (map04010)
- MAPK signaling pathway - yeast (map04011)
- Autophagy - yeast (map04138)
- Mitophagy - yeast (map04139)
- Gap junction (map04540)
- IL-17 signaling pathway (map04657)
- Neurotrophin signaling pathway (map04722)
- GnRH signaling pathway (map04912)
- Oxytocin signaling pathway (map04921)
- MicroRNAs in cancer (map05206)
- Fluid shear stress and atherosclerosis (map05418)

[Functional classification]
- KEGG Orthology (KO) > Brite Hierarchies > Protein families: metabolism > Protein kinases
- Enzymes > 2. Transferases > 2.7  Transferring phosphorus-containing groups > 2.7.11  Protein-serine/threonine kinases > 2.7.11.24  mitogen-activated protein kinase
- Protein kinases > Serine/threonine kinases: CMGC group > MAPK family [OT]

Name of this ortholog: mitogen-activated protein kinase 7
KEGG ortholog K04464
Symbol: MAPK7
EC: 2.7.11.24

[Genes in model organisms]
- Homo sapiens (human): MAPK7
- Mus musculus (house mouse): Mapk7
- Caenorhabditis elegans (nematode): mpk-2
- Saccharomyces cerevisiae (budding yeast): SLT2
- Arabidopsis thaliana (thale cress): MPK12, MPK5
- Rattus norvegicus (rat): Mapk7
- Danio rerio (zebrafish): mapk7
- Schizosaccharomyces pombe (fission yeast): pmk1
- Oryza sativa japonica (Japanese rice): MPK6

[Cross-references]
- COG: COG0515
- GO: 0004707

[References]
- Lee JD et al. Primary structure of BMK1: a new mammalian map kinase. Biochem Biophys Res Commun 213:715-24 (1995) PMID:7646528
- Hayashi M et al. BMK1 mediates growth factor-induced cell proliferation through direct cellular activation of serum and glucocorticoid-inducible kinase. J Biol Chem 276:8631-4 (2001) doi:10.1074/jbc.C000838200
- Watanabe Y et al. Characterization of a serum response factor-like protein in Saccharomyces cerevisiae, Rlm1, which has transcriptional activity regulated by the Mpk1 (Slt2) mitogen-activated protein kinase pathway. Mol Cell Biol 17:2615-23 (1997) PMID:9111331
